Pathway figure: MMR failures in cancers can cause resistance or sensitization to certain therapies
Paper: Spectrum of DNA mismatch repair failures viewed through the lens of cancer genomics and implications for therapy. David Mas-Ponte, et al. Clin Sci (Lond). 2022 Mar;136(5):383-404. PMC8919091, F2

Caption: (A) MMR dysfunction may sensitize tumors to various therapies via different mechanisms; some of these are well established and applied in the clinic (immunotherapy), while others are proposed based on known molecular mechanisms and/or studies on experimental models, however awaiting clinical validation (in panel A). A common consequence of MMR failures are indel mutations at MS repeats, which can be in coding regions and so generate frameshifted, and usually truncated, mutant proteins (note that some indels at repeats also in introns can induce misplicing, consequently again resulting in frameshifting and truncation of coding regions). Expression of such truncated proteins is often silenced by the NMD surveillance pathway that degrades mutant mRNA. However some frameshifted mRNAs can escape NMD detection and generate neoantigens that sensitize to immunotherapy, or that generate toxic proteins (e.g. HSP110 mutant), suggesting that beneficial effects of therapy might be potentiated by NMD inhibition. Frameshifting indels also can cause LOF in DNA repair proteins e.g. MRE11 and RAD50, sensitizing to irinotecan and potentially to DNA damage-signaling drugs e.g. ATR inhibitors. Finally, expansions at repeats due to MMR failure increase reliance on the WRN DNA helicase. (B) MMR inactivation causes resistance to some commonly used cancer drugs, which can trigger MMR activity—either by methylation of nucleobases [TMZ, dacarbazine], or by incorporation of chemically modified nucleotides [6-TG, 5-FU] that can register as mismatches—potentially resulting in apoptosis via DNA damage signalling. A dysfunctional MMR results in reduced clinical utility of such drugs, as well as in increased mutation rates in the MMR-deficient tumor upon treatment, which can generate further mutations in cancer driver genes or in drug resistance genes. Abbreviations: 5-FU, 5-fluorouracil; 6-TG, 6-thioguanine.
